MNXR144479: dihydropteroate synthase

Reaction: diphosphate + 7,8-dihydrofolate = (7,8-dihydropterin-6-yl)methyl diphosphate + N-(4-aminobenzoyl)-L-glutamate
Mass and charge balanced.
Compounds:
- diphosphate (MNXM11; chebi:33019), HO7P2, charge -3, SMILES [H]OP(=O)([O-])OP(=O)([O-])[O-]
- 7,8-dihydrofolate (MNXM281; chebi:57451), C19H19N7O6, charge -2, SMILES NC1=NC2=C(N=C(CNC3=CC=C(C(=O)N[C@@H](CCC(=O)[O-])C(=O)[O-])C=C3)CN2)C(=O)N1
- (7,8-dihydropterin-6-yl)methyl diphosphate (MNXM727068; chebi:72950), C7H8N5O8P2, charge -3, SMILES NC1=NC2=C(N=C(COP(=O)([O-])OP(=O)([O-])[O-])CN2)C(=O)N1
- N-(4-aminobenzoyl)-L-glutamate (MNXM7553; chebi:60903), C12H12N2O5, charge -2, SMILES NC1=CC=C(C(=O)N[C@@H](CCC(=O)[O-])C(=O)[O-])C=C1
EC numbers: 2.5.1.15 (dihydropteroate synthase)

The same reaction in each source database:
- SABIO-RK 9563: 2-Amino-4-hydroxy-6-hydroxymethyl-7,8-dihydropteridine diphosphate + 4-Aminobenzoyl glutamate = Diphosphate + Dihydrofolate
